MNXR143934: diglucosyl diacylglycerol synthase (1,6-linking)

Reaction: UDP (MNXM1102128) + H(+) (MNXM1) + a 1,2-diacyl-3-O-[beta-D-glucopyranosyl-(1->6)-O-beta-D-glucopyranosyl-(1->6)-beta-D-glucopyranosyl]-sn-glycerol (MNXM7792) = UDP-alpha-D-glucose (MNXM1364019) + a 1,2-diacyl-3-O-[beta-D-glucopyranosyl-(1->6)-O-beta-D-glucopyranosyl]-sn-glycerol (MNXM732842)
Mass and charge balanced.
Compounds:
- UDP (MNXM1102128; chebi:58223), C9H11N2O12P2, charge -3, SMILES O=C1C=CN([C@@H]2O[C@H](COP(=O)([O-])OP(=O)([O-])[O-])[C@@H](O)[C@H]2O)C(=O)N1
- H(+) (MNXM1; mnx:PROTON), H, charge 1, SMILES [H+]
- a 1,2-diacyl-3-O-[beta-D-glucopyranosyl-(1->6)-O-beta-D-glucopyranosyl-(1->6)-beta-D-glucopyranosyl]-sn-glycerol (MNXM7792; metacycM:diacyl-3-Glc-16-Glc-16-Glc-glycerol), C23H36O20*2, charge 0, SMILES [*]C(=O)OC[C@H](CO[C@@H]1O[C@H](CO[C@@H]2O[C@H](CO[C@@H]3O[C@H](CO)[C@@H](O)[C@H](O)[C@H]3O)[C@@H](O)[C@H](O)[C@H]2O)[C@@H](O)[C@H](O)[C@H]1O)OC([*])=O
- UDP-alpha-D-glucose (MNXM1364019; chebi:58885), C15H22N2O17P2, charge -2, SMILES O=C1C=CN([C@@H]2O[C@H](COP(=O)([O-])OP(=O)([O-])O[C@H]3O[C@H](CO)[C@@H](O)[C@H](O)[C@H]3O)[C@@H](O)[C@H]2O)C(=O)N1
- a 1,2-diacyl-3-O-[beta-D-glucopyranosyl-(1->6)-O-beta-D-glucopyranosyl]-sn-glycerol (MNXM732842; metacycM:diacyl-3-O-glucl-1-6-gluc-sn-glycerol), C17H26O15*2, charge 0, SMILES [*]C(=O)OC[C@H](CO[C@@H]1O[C@H](CO[C@@H]2O[C@H](CO)[C@@H](O)[C@H](O)[C@H]2O)[C@@H](O)[C@H](O)[C@H]1O)OC([*])=O
EC numbers: 2.4.1.315 (diglucosyl diacylglycerol synthase (1,6-linking))

The same reaction in each source database:
- MetaCyc RXN-15118: UDP-alpha-D-glucose + a 1,2-diacyl-3-O-[beta-D-glucopyranosyl-(1->6)-O-beta-D-glucopyranosyl]-sn-glycerol => a 1,2-diacyl-3-O-[beta-D-glucopyranosyl-(1->6)-O-beta-D-glucopyranosyl-(1->6)-beta-D-glucopyranosyl]-sn-glycerol + UDP + H+
